Compound: 17beta-Hydroxy-7alpha-methylandrost-4-en-3-one
KEGG compound C14588
Also called: 7alpha-Methyltestosterone

[Properties]
- Formula: C20H30O2
- Exact mass: 302.2246
- Mol weight: 302.45

[Cross-references]
- CAS: 7642-58-2
- PubChem: 17395588
- NIKKAJI: J61.331B
